MNXR104922: Thioredoxin (ubiquinone 10) reductase (NADPH)

Reaction: ubiquinol-10 + NADP(+) = ubiquinone-10 + H(+) + NADPH
Mass and charge balanced.
Compounds:
- ubiquinol-10 (MNXM1108515; chebi:64183), C59H92O4, charge 0, SMILES COC1=C(O)C(C)=C(C/C=C(\C)CC/C=C(\C)CC/C=C(\C)CC/C=C(\C)CC/C=C(\C)CC/C=C(\C)CC/C=C(\C)CC/C=C(\C)CC/C=C(\C)CCC=C(C)C)C(O)=C1OC
- NADP(+) (MNXM5; chebi:58349), C21H25N7O17P3, charge -3, SMILES NC(=O)C1=CC=C[N+]([C@@H]2O[C@H](COP(=O)([O-])OP(=O)([O-])OC[C@H]3O[C@@H](N4C=NC5=C4N=CN=C5N)[C@H](OP(=O)([O-])[O-])[C@@H]3O)[C@@H](O)[C@H]2O)=C1
- ubiquinone-10 (MNXM1364539; chebi:46245), C59H90O4, charge 0, SMILES COC1=C(OC)C(=O)C(C/C=C(\C)CC/C=C(\C)CC/C=C(\C)CC/C=C(\C)CC/C=C(\C)CC/C=C(\C)CC/C=C(\C)CC/C=C(\C)CC/C=C(\C)CCC=C(C)C)=C(C)C1=O
- H(+) (MNXM1; mnx:PROTON), H, charge 1, SMILES [H+]
- NADPH (MNXM738702; chebi:57783), C21H26N7O17P3, charge -4, SMILES NC(=O)C1=CN([C@@H]2O[C@H](COP(=O)([O-])OP(=O)([O-])OC[C@H]3O[C@@H](N4C=NC5=C4N=CN=C5N)[C@H](OP(=O)([O-])[O-])[C@@H]3O)[C@@H](O)[C@H]2O)C=CC1
EC numbers: 1.6.5.2 (NAD(P)H dehydrogenase (quinone))

The same reaction in each source database:
- BiGG TRDR2 (Thioredoxin (ubiquinone 10) reductase (NADPH)): Nicotinamide adenine dinucleotide phosphate + Ubiquinol-10 = H+ + Nicotinamide adenine dinucleotide phosphate - reduced + Ubiquinone-10
- Rhea 61980: ubiquinone-10 + NADPH + H(+) = ubiquinol-10 + NADP(+)
- ModelSEED rxn36841 (quinone reductase; DT-diaphorase; NAD(P)H dehydrogenase; NAD(P)H dehydrogenase (quinone); NAD(P)H menadione reductase; NAD(P)H-quinone dehydrogenase; NAD(P)H-quinone oxidoreductase; NAD(P)H2 dehydrogenase (quinone); NAD(P)H: (quinone-acceptor)oxidoreductase; NAD(P)H: menadione oxidoreductase; NAD(P)H:(quinone-acceptor) oxidoreductase; NAD(P)H:quinone oxidoreductase; NADH-menadione reductase; NQO1; NQOR-RXN.c.metaexp.CPD-9958_NADP_NADPH_UBIQUINONE-10; QR1; dehydrogenase, reduced nicotinamide adenine dinucleotide (phosphate, quinone); diaphorase; flavoprotein NAD(P)H-quinone reductase; menadione oxidoreductase; menadione reductase; naphthoquinone reductase; p-benzoquinone reductase; phylloquinone reductase; reduced NAD(P)H dehydrogenase; reduced nicotinamide-adenine dinucleotide (phosphate) dehydrogenase; viologen accepting pyridine nucleotide oxidoreductase; vitamin K reductase; vitamin-K reductase): NADPH + H+ + Ubidecarenone = NADP + ubiquinol(10)
- ModelSEED rxn36922 (quinone reductase; DT-diaphorase; NAD(P)H dehydrogenase; NAD(P)H dehydrogenase (quinone); NAD(P)H menadione reductase; NAD(P)H-quinone dehydrogenase; NAD(P)H-quinone oxidoreductase; NAD(P)H2 dehydrogenase (quinone); NAD(P)H: (quinone-acceptor)oxidoreductase; NAD(P)H: menadione oxidoreductase; NAD(P)H:(quinone-acceptor) oxidoreductase; NAD(P)H:quinone oxidoreductase; NADH-menadione reductase; NQO1; NQOR-RXN.d.metaexp.CPD-9958_NADP_NADPH_UBIQUINONE-10; QR1; dehydrogenase, reduced nicotinamide adenine dinucleotide (phosphate, quinone); diaphorase; flavoprotein NAD(P)H-quinone reductase; menadione oxidoreductase; menadione reductase; naphthoquinone reductase; p-benzoquinone reductase; phylloquinone reductase; reduced NAD(P)H dehydrogenase; reduced nicotinamide-adenine dinucleotide (phosphate) dehydrogenase; viologen accepting pyridine nucleotide oxidoreductase; vitamin K reductase; vitamin-K reductase): NADPH + H+ + Ubidecarenone = NADP + ubiquinol(10)
- VMH TRDR2: h + Nicotinamide adenine dinucleotide phosphate - reduced + ubiquinone-10 => Nicotinamide adenine dinucleotide phosphate + Ubiquinol-10
